Ortholog: solute carrier family 9 (sodium/hydrogen exchanger), member 10/11
KEGG ortholog K14726
Symbol: SLC9A10_11

Functional classification
KEGG Orthology (KO) > Brite Hierarchies > Protein families: signaling and cellular processes > Transporters
KEGG Orthology (KO) > Brite Hierarchies > Protein families: signaling and cellular processes > Cilium and associated proteins
Transporters > Solute carrier family (SLC) > SLC9: Na+/H+ exchanger
Cilium and associated proteins > Motile cilia and associated proteins > Sperm associated proteins

Genes in model organisms
Homo sapiens (human): SLC9C2, SLC9C1
Mus musculus (house mouse): Slc9c1
Arabidopsis thaliana (thale cress): NHX8, SOS1
Rattus norvegicus (rat): Slc9c1, Slc9c2
Oryza sativa japonica (Japanese rice): 4352928

Cross-references
GO: 0015386 0015385
TC: 2.A.36.7

References
Wang D et al. A new sperm-specific Na+/H+ exchanger required for sperm motility and fertility. Nat Cell Biol 5:1117-22 (2003) doi:10.1038/ncb1072
Shi H et al. The Arabidopsis thaliana salt tolerance gene SOS1 encodes a putative Na+/H+ antiporter. Proc Natl Acad Sci U S A 97:6896-901 (2000) doi:10.1073/pnas.120170197
